A KEGG ortholog group

Reactions catalysed
  S-Adenosyl-L-methionine + N-Demethylansamitocin P-3 <=> S-Adenosyl-L-homocysteine + Ansamitocin P-3 (R09856)

Pathways
  Biosynthesis of ansamycins (map01051)
  Type I polyketide structures (map01052)
  Biosynthesis of secondary metabolites (map01110)

Functional classification
  KEGG Orthology (KO) > Brite Hierarchies > Protein families: metabolism > Polyketide biosynthesis proteins
  Polyketide biosynthesis proteins > Polyketide tailoring proteins > Methylase

Name of this ortholog: N-methyltransferase
KEGG ortholog K16038
Symbol: asm10
EC: 2.1.1.-

References
  Wu Y et al. N-methylation of the amide bond by methyltransferase asm10 in ansamitocin biosynthesis. Chembiochem 12:1759-66 (2011) doi:10.1002/cbic.201100062
  Spiteller P et al. The post-polyketide synthase modification steps in the biosynthesis of the antitumor agent ansamitocin by Actinosynnema pretiosum. J Am Chem Soc 125:14236-7 (2003) doi:10.1021/ja038166y
  Yu TW et al. The biosynthetic gene cluster of the maytansinoid antitumor agent ansamitocin from Actinosynnema pretiosum. Proc Natl Acad Sci U S A 99:7968-73 (2002) doi:10.1073/pnas.092697199
